EC 5.6.1.3: plus-end-directed kinesin ATPase (BRENDA) (part 3 of 8)

Metals and ions:
- Mg2+ (required); Homo sapiens, Mus musculus, Trypanosoma brucei [Yokoyama 2015, Braun 2015, Chakraborty 2015, Shang 2014, DeBerg 2013, Muretta 2013, Wang 2015, Hu 2012b, Chang 2013]

Activators (+):
- Switch I is a common regulatory target for kinesin-1, a conserved essential regulatory element in the kinesin-1 tail interacts directly and specifically with the enzymatically critical Switch I region of the head. This interaction suggests a mechanism for tail-mediated regulation of the ATPase activity of kinesin-1; Homo sapiens [Dietrich 2008]
- microtubule-stimulated ATPase; Homo sapiens [Wang 2015]
- microtubule-stimulated ATPase activity of wild-type monomeric KIF4; Mus musculus [Chang 2013]
- kinesin spindle protein activator-1 (accelerates the basal ATP turnover rate circa 10fold in the absence of microtubules); Homo sapiens [Luo 2008]
- microtubule; Homo sapiens, Schizosaccharomyces pombe, Oryza sativa Japonica Group [Klein 2007, Martinez 2008, Grissom 2009, Fang 2018]
- microtubule (concentration for half-maximal stimulation of wild-type 0.0009 mM. Analysis of stimulation for mutants G272C, S275C, A247C, L249C, A252C in native form and modified with 4-phenylazophenyl maleimid); Mus musculus [Yamada 2007]
- microtubule (half-maximal activation at 0.00039 mM); Neurospora crassa [Alonso 2007]
- microtubule (half-maximal activation at 2.03 mM); Rattus norvegicus [Alonso 2007]
- microtubule (half-maximal activation for full-length protein 0.00029 mM, for truncated form Kif3-592 0.000304 mM, for truncated form Kif3-342 0.002146 mM); Dictyostelium discoideum [Roehlk 2008]
- microtubules (strong increase in ATPase activity in the presence of microtubules); Homo sapiens [Cochran 2004]
- microtubuli (ATPase activity of Kip3p is activated by both microtubules and unpolymerized tubulin); Saccharomyces cerevisiae [Gupta 2006]
- potassium acetate (full-length protein and truncated protein Kif3-592, optimum concentration 200 mM leading to maximum speed of 2 micrometer per s); Dictyostelium discoideum [Roehlk 2008]
- tubulin heterodimer (half-maximal activation at 0.00129 mM for Schizosaccharamyces pombe tubulin, at 0.00062 mM for rat brain tubulin); Neurospora crassa [Alonso 2007]
- tubulin heterodimer (half-maximal activation at 0.00203 mM for Schizosaccharamyces pombe tubulin, at 0.00086 mM for brain tubulin); Rattus norvegicus [Alonso 2007]
- tubulin-vinblastine assemblies (stimulation of the ATPase activity of the enzyme); Homo sapiens [Wang 2015]
- unpolymerized tubulin (ATPase activity of Kip3p is activated by both microtubules and unpolymerized tubulin); Saccharomyces cerevisiae [Gupta 2006]

Inhibitors (-):
- development of small molecule inhibitors of the enzyme Kif11 ATPase activity; Homo sapiens [Yokoyama 2015]
- identification of optimized small molecule inhibitors of the mitotic kinesin Kif18A, usage of BTB-1 as a lead compound, structure-activity relationship studies and inhibition mechanism of BTB-1 and its analogues, overview; Homo sapiens [Braun 2015]
- kinesin performs autoinhibition, addition of a negative charge at Ser175 favors the autoinhibited conformation of kinesin; Mus musculus [DeBerg 2013]
- study of the discovery and optimization of hexahydro-2H-pyranol[3,2-c]quinolines, HHPQs, as inhibitors. Crystallographic data demonstrate that these potent and selectve inhibitors bind in an allosteric pocket of kinesin-5 distant from the nucleotide and microtubule binding sites; the activity assay for inhibition analysis are performed with a coupled ATP regeneration system with a total concentration of the kinesin-5 protein of approximately 50 nM in the reaction; Homo sapiens [Schiemann 2010]
- synthetic peptides derived from the tail of kinesin inhibit the protein's ATPase and motor activities. A peptide that spans residues 904-933 exhibits the strongest inhibitory effect on steady-state motility and ATPase activity, reflecting diminished binding of the ADP-bound kinesin head to the microtubule. Tail-mediated inhibition of kinesin activity is mainly the product of allosteric inhibition induced by the intramolecular binding of kinesin tail domain to the motor domain; Homo sapiens [Yonekura 2006]
- ((2R,4aS,5R,10bS)-5-phenyl-9-(trifluoromethyl)-3,4,4a,5,6,10b-hexahydro-2H-pyrano[3,2-c]quinolin-2-yl)methanamine; Homo sapiens [Schiemann 2010]
- (1-(3-hydroxyphenyl)-6-methyl-3,4-dihydro-1H-pyrido[3,4-b]indol-2(9H)-yl)(1-methylpiperidin-3-yl)methanone; Homo sapiens [Barsanti 2010]
- (2R)-2-amino-1-(6-chloro-1-(3-hydroxyphenyl)-3,4-dihydro-1H-pyrido[3,4-b]indol-2(9H)-yl)-3-methylbutan-1-one; Homo sapiens [Barsanti 2010]
- (2R)-2-amino-3-((1,1,2-triphenylethyl)sulfanyl)propanoic acid; Homo sapiens [Abualhasan 2012]
- (2R)-2-amino-3-((1,1-bis(4-chlorophenyl)-2-phenylethyl)sulfanyl)propanoic acid; Homo sapiens [Abualhasan 2012]
- (2R)-2-amino-3-((1,1-bis(4-fluorophenyl)-2-phenylethyl)sulfanyl)propanoic acid; Homo sapiens [Abualhasan 2012]
- (2R)-2-amino-3-((1,1-bis(4-methylphenyl)-2-phenylethyl)sulfanyl)propanoic acid; Homo sapiens [Abualhasan 2012]
- (2R)-2-amino-3-((1-(2-fluorophenyl)-1,2-diphenylethyl)sulfanyl)propanoic acid; Homo sapiens [Abualhasan 2012]
- (2R)-2-amino-3-((1-(3,4-dichlorophenyl)-1,2-diphenylethyl)sulfanyl)propanoic acid; Homo sapiens [Abualhasan 2012]
- (2R)-2-amino-3-((1-(3-chlorophenyl)-1,2-diphenylethyl)sulfanyl)propanoic acid; Homo sapiens [Abualhasan 2012]
- (2R)-2-amino-3-((1-(3-chlorophenyl)-1-(4-chlorophenyl)-2-phenylethyl)sulfanyl)propanoic acid; Homo sapiens [Abualhasan 2012]
- (2R)-2-amino-3-((1-(3-hydroxyphenyl)-1,2-diphenylethyl)sulfanyl)propanoic acid; Homo sapiens [Abualhasan 2012]
- (2R)-2-amino-3-((1-(4-chlorophenyl)-1,2-diphenylethyl)sulfanyl)propanoic acid; Homo sapiens [Abualhasan 2012]
- (2R)-2-amino-3-((1-(4-fluorophenyl)-1,2-diphenylethyl)sulfanyl)propanoic acid; Homo sapiens [Abualhasan 2012]
- (2R)-2-amino-3-((1-(4-hydroxyphenyl)-1,2-diphenylethyl)sulfanyl)propanoic acid; Homo sapiens [Abualhasan 2012]
- (2R)-2-amino-3-((1-(4-methylphenyl)-1,2-diphenylethyl)sulfanyl)propanoic acid; Homo sapiens [Abualhasan 2012]
- (2R)-2-amino-3-((2-(3,4-chlorophenyl)-1,1-diphenylethyl)sulfanyl)propanoic acid; Homo sapiens [Abualhasan 2012]
- (2R)-2-amino-3-((2-(3-chlorophenyl)-1,1-diphenylethyl)sulfanyl)propanoic acid; Homo sapiens [Abualhasan 2012]
- (2R)-2-amino-3-((2-(4-chlorophenyl)-1,1-diphenylethyl)sulfanyl)propanoic acid; Homo sapiens [Abualhasan 2012]
- (2R)-2-amino-3-[(1,1,3-triphenylpropyl)sulfanyl]propanoic acid; Homo sapiens [Abualhasan 2012]
- (2R,4aS,5R,10bS)-2-((1H-1,2,4-triazol-1-yl)methyl)-5-phenyl-9-(trifluoromethyl)-3,4,4a,5,6,10b-hexahydro-2H-pyrano[3,2-c]quinoline; Homo sapiens [Schiemann 2010]
- (2S)-2-amino-1-(6-chloro-1-(3-hydroxyphenyl)-3,4-dihydro-1H-pyrido[3,4-b]indol-2(9H)-yl)-3-methylbutan-1-one; Homo sapiens [Barsanti 2010]
- (4aS,10bS)-5-phenyl-3,4,4a,5,6,10b-hexahydro-2H-pyrano[3,2-c]quinoline; Homo sapiens [Schiemann 2010]
- (4aS,10bS)-9-(tert-butyl)-5-(3-chlorophenyl)-3,4,4a,5,6,10b-hexahydro-2H-pyrano[3,2-c]quinoline; Homo sapiens [Schiemann 2010]
- (4aS,10bS)-9-(tert-butyl)-5-(3-fluorophenyl)-3,4,4a,5,6,10b-hexahydro-2H-pyrano[3,2-c]quinoline; Homo sapiens [Schiemann 2010]
- (4aS,10bS)-9-(tert-butyl)-5-phenyl-3,4,4a,5,6,10b-hexahydro-2H-pyrano[3,2-c]quinoline; Homo sapiens [Schiemann 2010]
- (4aS,5R,10bS)-5-phenyl-3,4,4a,5,6,10b-hexahydro-2H-pyrano[3,2-c]quinoline; Homo sapiens [Schiemann 2010]
- (4aS,5R,10bS)-5-phenyl-3,4,4a,5,6,10b-hexahydro-2H-pyrano[3,2-c]quinoline-9-carbonitrile; Homo sapiens [Schiemann 2010]
- (4aS,5R,10bS)-5-phenyl-3,4,4a,5,6,10b-hexahydro-2H-pyrano[3,2-c]quinoline-9-carboxylic acid; Homo sapiens [Schiemann 2010]
- (4aS,5R,10bS)-5-phenyl-9-(trifluoromethoxy)-3,4,4a,5,6,10b-hexahydro-2H-pyrano[3,2-c]quinoline; Homo sapiens [Schiemann 2010]
- (4aS,5R,10bS)-5-phenyl-9-(trifluoromethyl)-3,4,4a,5,6,10b-hexahydro-2H-pyrano[3,2-c]quinoline; Homo sapiens [Schiemann 2010]
- (4aS,5R,10bS)-5-phenyl-9-propyl-3,4,4a,5,6,10b-hexahydro-2H-pyrano[3,2-c]quinoline; Homo sapiens [Schiemann 2010]
- (4aS,5R,10bS)-7,9-dimethyl-5-phenyl-3,4,4a,5,6,10b-hexahydro-2H-pyrano[3,2-c]quinoline; Homo sapiens [Schiemann 2010]
- (4aS,5R,10bS)-7-fluoro-5-phenyl-9-(trifluoromethyl)-3,4,4a,5,6,10b-hexahydro-2H-pyrano[3,2-c]quinoline; Homo sapiens [Schiemann 2010]
- (4aS,5R,10bS)-8,10-dimethyl-5-phenyl-3,4,4a,5,6,10b-hexahydro-2H-pyrano[3,2-c]quinoline; Homo sapiens [Schiemann 2010]
- (4aS,5R,10bS)-8,9-dimethyl-5-phenyl-3,4,4a,5,6,10b-hexahydro-2H-pyrano[3,2-c]quinoline; Homo sapiens [Schiemann 2010]
- (4aS,5R,10bS)-8-(tert-butyl)-5-phenyl-3,4,4a,5,6,10b-hexahydro-2H-pyrano[3,2-c]quinoline; Homo sapiens [Schiemann 2010]
- (4aS,5R,10bS)-8-chloro-7-fluoro-5-phenyl-3,4,4a,5,6,10b-hexahydro-2H-pyrano[3,2-c]quinoline; Homo sapiens [Schiemann 2010]
- (4aS,5R,10bS)-9-(pentafluoro-lambda6-sulfanyl)-5-phenyl-3,4,4a,5,6,10b-hexahydro-2H-pyrano[3,2-c]quinoline; Homo sapiens [Schiemann 2010]
- (4aS,5R,10bS)-9-(tert-butyl)-5-(1H-imidazol-2-yl)-3,4,4a,5,6,10b-hexahydro-2H-pyrano[3,2-c]quinoline; Homo sapiens [Schiemann 2010]
- (4aS,5R,10bS)-9-(tert-butyl)-5-(2-fluorophenyl)-3,4,4a,5,6,10b-hexahydro-2H-pyrano[3,2-c]quinoline; Homo sapiens [Schiemann 2010]
- (4aS,5R,10bS)-9-(tert-butyl)-5-(3-chlorophenyl)-3,4,4a,5,6,10b-hexahydro-2H-pyrano[3,2-c]quinoline; Homo sapiens [Schiemann 2010]
- (4aS,5R,10bS)-9-(tert-butyl)-5-(3-fluoro-4-methoxyphenyl)-3,4,4a,5,6,10b-hexahydro-2H-pyrano[3,2-c]quinoline; Homo sapiens [Schiemann 2010]
- (4aS,5R,10bS)-9-(tert-butyl)-5-(3-fluorophenyl)-3,4,4a,5,6,10b-hexahydro-2H-pyrano[3,2-c]quinoline; Homo sapiens [Schiemann 2010]
- (4aS,5R,10bS)-9-(tert-butyl)-5-(4-fluorophenyl)-3,4,4a,5,6,10b-hexahydro-2H-pyrano[3,2-c]quinoline; Homo sapiens [Schiemann 2010]
- (4aS,5R,10bS)-9-(tert-butyl)-5-(pyridin-3-yl)-3,4,4a,5,6,10b-hexahydro-2H-pyrano[3,2-c]quinoline; Homo sapiens [Schiemann 2010]
- (4aS,5R,10bS)-9-(tert-butyl)-5-(thiazol-2-yl)-3,4,4a,5,6,10b-hexahydro-2H-pyrano[3,2-c]quinoline; Homo sapiens [Schiemann 2010]
- (4aS,5R,10bS)-9-(tert-butyl)-5-phenyl-3,4,4a,5,6,10b-hexahydro-2H-pyrano[3,2-c]quinoline; Homo sapiens [Schiemann 2010]
- (4aS,5R,10bS)-9-chloro-5-phenyl-3,4,4a,5,6,10b-hexahydro-2H-pyrano[3,2-c]quinoline; Homo sapiens [Schiemann 2010]
- (4aS,5R,10bS)-9-ethyl-5-phenyl-3,4,4a,5,6,10b-hexahydro-2H-pyrano[3,2-c]quinoline; Homo sapiens [Schiemann 2010]
- (4aS,5R,10bS)-9-isopropyl-5-phenyl-3,4,4a,5,6,10b-hexahydro-2H-pyrano[3,2-c]quinoline; Homo sapiens [Schiemann 2010]
- (4aS,5R,10bS)-9-methyl-5-phenyl-3,4,4a,5,6,10b-hexahydro-2H-pyrano[3,2-c]quinoline; Homo sapiens [Schiemann 2010]
- (4aS,5R,10bS)-N,N-dimethyl-5-phenyl-3,4,4a,5,6,10b-hexahydro-2H-pyrano[3,2-c]quinolin-9-amine; Homo sapiens [Schiemann 2010]
- (4aS,5S,10bS)-9-(tert-butyl)-5-cyclohexyl-3,4,4a,5,6,10b-hexahydro-2H-pyrano[3,2-c]quinoline; Homo sapiens [Schiemann 2010]
- 1-((2R,4aS,5R,10bS)-5-(4-fluorophenyl)-9-(trifluoromethyl)-3,4,4a,5,6,10b-hexahydro-2H-pyrano[3,2-c]quinolin-2-yl)-N-methylmethanamine; Homo sapiens [Schiemann 2010]
- 1-((2R,4aS,5R,10bS)-9-(tert-butyl)-5-phenyl-3,4,4a,5,6,10b-hexahydro-2H-pyrano[3,2-c]quinolin-2-yl)-N-methylmethanamine; Homo sapiens [Schiemann 2010]
- 1-((2R,4aS,5R,10bS)-9-bromo-7-fluoro-5-phenyl-3,4,4a,5,6,10b-hexahydro-2H-pyrano[3,2-c]quinolin-2-yl)-N-methylmethanamine; Homo sapiens [Schiemann 2010]
- 1-((2R,4aS,5R,10bS)-9-cyclopropyl-5-phenyl-3,4,4a,5,6,10b-hexahydro-2H-pyrano[3,2-c]quinolin-2-yl)-N-methylmethanamine; Homo sapiens [Schiemann 2010]
- 1-(1-(3-hydroxyphenyl)-3,4-dihydro-1H-pyrido[3,4-b]indol-2(9H)-yl)ethanone (i.e. tetrahydro-beta-carboline); Homo sapiens [Barsanti 2010]
- 1-(1-(3-hydroxyphenyl)-6-methyl-3,4-dihydro-1H-pyrido[3,4-b]indol-2(9H)-yl)-3-(piperidin-1-yl)propan-1-one; Homo sapiens [Barsanti 2010]
- 1-(1-(3-hydroxyphenyl)-6-methyl-3,4-dihydro-1H-pyrido[3,4-b]indol-2(9H)-yl)ethanone; Homo sapiens [Barsanti 2010]
- 1-(1-(3-hydroxyphenyl)-6-methyl-3,4-dihydro-1H-pyrido[3,4-b]indol-2(9H)-yl)propan-1-one; Homo sapiens [Barsanti 2010]
- 1-(2-(dimethylamino)ethyl)-3-(((2R,4aS,5R,10bS)-5-phenyl-9-(trifluoromethyl)-3,4,4a,5,6,10b-hexahydro-2H-pyrano[3,2-c]quinolin-2-yl)methyl)urea; Homo sapiens [Schiemann 2010]
- 1-(3,6-dibromo-9H-carbazol-9-yl)-3-phenethylamino-2-propanol; Homo sapiens [Okumura 2006]
- 1-(3,6-dichloro-9H-carbazol-9-yl)-3-phenethylamino-2-propanol (induces cell death); Homo sapiens [Okumura 2006]
- 1-(3-hydroxypropyl)-3-(((2R,4aS,5R,10bS)-5-phenyl-9-(trifluoromethyl)-3,4,4a,5,6,10b-hexahydro-2H-pyrano[3,2-c]quinolin-2-yl)methyl)urea; Homo sapiens [Schiemann 2010]
- 1-(4'-[(trifluoromethyl)sulfonyl]biphenyl-4-yl)urea; Homo sapiens [Parrish 2007]
- 1-(4'-tert-butylbiphenyl-4-yl)urea; Homo sapiens [Parrish 2007]
- 1-(4-((4aS,5R,10bS)-9-(tert-butyl)-3,4,4a,5,6,10b-hexahydro-2H-pyrano[3,2-c]quinolin-5-yl)phenyl)ethanone; Homo sapiens [Schiemann 2010]
- 1-(6-chloro-1-(3-hydroxyphenyl)-3,4-dihydro-1H-pyrido[3,4-b]indol-2(9H)-yl)-2-(piperidin-4-yl)ethanone; Homo sapiens [Barsanti 2010]
- 1-(benzenesulfinyl)-2,4-dinitrobenzene; Homo sapiens [Braun 2015]
- 1-(benzenesulfinyl)-2-nitrobenzene; Homo sapiens [Braun 2015]
- 1-(benzenesulfonyl)-2,4-dinitrobenzene; Homo sapiens [Braun 2015]
- 1-(benzenesulfonyl)-2-nitro-4-(trifluoromethyl)benzene; Homo sapiens [Braun 2015]
- 1-(benzenesulfonyl)-2-nitrobenzene; Homo sapiens [Braun 2015]
- 1-(benzenesulfonyl)-4-chloro-2-nitrobenzene (i.e. BTB-1, reversibly inhibits the microtubule-stimulated ATPase activity of Kif18A); Homo sapiens [Braun 2015]
- 1-(benzenesulfonyl)-4-fluoro-2-nitrobenzene; Homo sapiens [Braun 2015]
- 1-[(4-chlorophenyl)methanesulfonyl]-2,4-dinitrobenzene; Homo sapiens [Braun 2015]
- 1-[(4-methoxyphenyl)methanesulfinyl]-2-nitrobenzene; Homo sapiens [Braun 2015]
- 1-[(4-methoxyphenyl)methanesulfonyl]-2-nitrobenzene; Homo sapiens [Braun 2015]
- 1-[(4-methylphenyl)methanesulfinyl]-2,4-dinitrobenzene; Homo sapiens [Braun 2015]
- 1-[(4-methylphenyl)methanesulfonyl]-2,4-dinitrobenzene; Homo sapiens [Braun 2015]
- 1-[3'-fluoro-4'-(trifluoromethyl)biphenyl-4-yl]urea; Homo sapiens [Parrish 2007]
- 1-[3'-nitro-4'-(trifluoromethyl)biphenyl-4-yl]urea; Homo sapiens [Parrish 2007]
- 1-[3-fluoro-4'-(trifluoromethyl)biphenyl-4-yl]urea; Homo sapiens [Parrish 2007]
- 1-[4'-(propan-2-yl)biphenyl-4-yl]urea; Homo sapiens [Parrish 2007]
- 1-[4'-(trifluoromethyl)biphenyl-4-yl]thiourea; Homo sapiens [Parrish 2007]
- 1-[4'-(trifluoromethyl)biphenyl-4-yl]urea; Homo sapiens [Parrish 2007]
- 1-[4-(1,3-benzodioxol-5-yl)phenyl]urea; Homo sapiens [Parrish 2007]
- 1-[4-(2,2,3,3-tetrafluoro-2,3-dihydro-1,4-benzodioxin-6-yl)phenyl]urea; Homo sapiens [Parrish 2007]
- 1-phenethylamino-3-phenothiazin-10-yl-propan-2-ol (induces strong mitotic arrest followed by cell death. More than 90% of cells exhibit the monoastral spindle instead of the normal mitotic spindle. Inhibitor selectively kills transformed culture cells; the inhibitor selectively kills transformed cell cultures); Homo sapiens [Okumura 2006]
- 2-((((2R,4aS,5R,10bS)-9-(tert-butyl)-5-phenyl-3,4,4a,5,6,10b-hexahydro-2H-pyrano[3,2-c]quinolin-2-yl)methyl)(ethyl)amino)ethanol; Homo sapiens [Schiemann 2010]
- 2-((((2R,4aS,5R,10bS)-9-chloro-7-fluoro-5-phenyl-3,4,4a,5,6,10b-hexahydro-2H-pyrano[3,2-c]quinolin-2-yl)methyl)amino)ethanol; Homo sapiens [Schiemann 2010]
- 2-((1,1,2-triphenylethyl)sulfanyl)ethanaminium tetrafluoroborate; Homo sapiens [Abualhasan 2012]
- 2-((1,1-bis(4-chlororophenyl)-2-phenylethyl)sulfanyl)ethanamine; Homo sapiens [Abualhasan 2012]
- 2-((1,1-bis(4-fluorophenyl)-2-phenylethyl)sulfanyl)ethanamine; Homo sapiens [Abualhasan 2012]
- 2-((1,1-bis(4-methylphenyl)-2-phenylethyl)sulfanyl)ethanamine; Homo sapiens [Abualhasan 2012]
- 2-((1-(2-fluorophenyl)-1,2-diphenylethyl)sulfanyl)ethanamine; Homo sapiens [Abualhasan 2012]
- 2-((1-(3,4-dichlorophenyl)-1,2-diphenylethyl)sulfanyl)ethanamine; Homo sapiens [Abualhasan 2012]
- 2-((1-(3-chlorophenyl)-1,2-diphenylethyl)sulfanyl)ethanaminium tetrafluoroborate; Homo sapiens [Abualhasan 2012]
- 2-((1-(3-chlorophenyl)-1-(4-chlorophenyl)-2-phenylethyl)sulfanyl)ethanamine; Homo sapiens [Abualhasan 2012]
- 2-((1-(3-hydroxyphenyl)-1,2-diphenylethyl)sulfanyl)ethanamine; Homo sapiens [Abualhasan 2012]
- 2-((1-(4-chlorophenyl)-1,2-diphenylethyl)sulfanyl)ethanamine; Homo sapiens [Abualhasan 2012]
- 2-((1-(4-fluorophenyl)-1,2-diphenylethyl)sulfanyl)ethanamine; Homo sapiens [Abualhasan 2012]
- 2-((1-(4-hydroxylphenyl)-1,2-diphenylethyl)sulfanyl)ethanamine; Homo sapiens [Abualhasan 2012]
- 2-((1-(4-methylphenyl)-1,2-diphenylethyl)sulfanyl)ethanamine; Homo sapiens [Abualhasan 2012]
- 2-((2R,4aS,5R,10bS)-9-(tert-butyl)-2-((methylamino)methyl)-3,4,4a,5,6,10b-hexahydro-2H-pyrano[3,2-c]quinolin-5-yl)benzenethiol; Homo sapiens [Schiemann 2010]
- 2-((4aS,5R,10bS)-5-phenyl-3,4,4a,5,6,10b-hexahydro-2H-pyrano[3,2-c]quinolin-9-yl)acetonitrile; Homo sapiens [Schiemann 2010]
- 2-((4aS,5R,10bS)-5-phenyl-3,4,4a,5,6,10b-hexahydro-2H-pyrano[3,2-c]quinolin-9-yl)ethanol; Homo sapiens [Schiemann 2010]
- 2-((4aS,5R,10bS)-9-(tert-butyl)-3,4,4a,5,6,10b-hexahydro-2H-pyrano[3,2-c]quinolin-5-yl)-4-chlorobenzenethiol; Homo sapiens [Schiemann 2010]
- 2-((4aS,5R,10bS)-9-(tert-butyl)-3,4,4a,5,6,10b-hexahydro-2H-pyrano[3,2-c]quinolin-5-yl)benzenethiol; Homo sapiens [Schiemann 2010]
- 2-((diphenyl(pyridin-4-yl)methyl)sulfanyl)ethanamine; Homo sapiens [Abualhasan 2012]
- 2-(2,4-difluorophenyl)-9-(3,4-dimethylphenyl)-8-oxo-8,9-dihydro-7H-purine-6-carboxamide; Homo sapiens [Nagarajan 2012]
- 2-(2-sulfanylethoxy)ethyl 4-(3-hydroxyphenyl)-6-methyl-2-thioxo-1,2,3,4-tetrahydropyrimidine-5-carboxylate; Homo sapiens [Klein 2007]
- 2-(4-chloro-2-nitrobenzene-1-sulfinyl)naphthalene; Homo sapiens [Braun 2015]
- 2-(4-chloro-2-nitrobenzene-1-sulfonyl)thiophene; Homo sapiens [Braun 2015]
- 2-(dimethylamino)ethyl (((2R,4aS,5R,10bS)-5-phenyl-9-(trifluoromethyl)-3,4,4a,5,6,10b-hexahydro-2H-pyrano[3,2-c]quinolin-2-yl)methyl)carbamate; Homo sapiens [Schiemann 2010]
- 2-(methylamino)-N-(((2R,4aS,5R,10bS)-5-phenyl-9-(trifluoromethyl)-3,4,4a,5,6,10b-hexahydro-2H-pyrano[3,2-c]quinolin-2-yl)methyl)ethanesulfonothioamide; Homo sapiens [Schiemann 2010]
- 2-(tritylthio)ethanamine; Homo sapiens [Abualhasan 2012]
- 2-[1-(4-methoxyphenyl)-5-oxo-3-[2-(thiophen-2-yl)ethyl]-2-thioxoimidazolidin-4-yl]-N-phenylacetamide; Homo sapiens [Nagarajan 2012]
- 2-[2-(acetylsulfanyl)ethoxy]ethyl 4-(3-hydroxyphenyl)-6-methyl-2-thioxo-1,2,3,4-tetrahydropyrimidine-5-carboxylate; Homo sapiens [Klein 2007]
- 2-amino-1-(1-(3-hydroxyphenyl)-6-methyl-3,4-dihydro-1H-pyrido[3,4-b]indol-2(9H)-yl)ethanone; Homo sapiens [Barsanti 2010]
- 3-((4aS,5R,10bS)-9-(tert-butyl)-3,4,4a,5,6,10b-hexahydro-2H-pyrano[3,2-c]quinolin-5-yl)aniline; Homo sapiens [Schiemann 2010]
- 3-((4aS,5R,10bS)-9-(tert-butyl)-3,4,4a,5,6,10b-hexahydro-2H-pyrano[3,2-c]quinolin-5-yl)benzenethiol; Homo sapiens [Schiemann 2010]
- 3-((4aS,5R,10bS)-9-(tert-butyl)-3,4,4a,5,6,10b-hexahydro-2H-pyrano[3,2-c]quinolin-5-yl)phenol; Homo sapiens [Schiemann 2010]
- 3-(2-((2-aminoethyl)sulfonyl)-6-chloro-2,3,4,9-tetrahydro-1H-pyrido[3,4-b]indol-1-yl)phenol; Homo sapiens [Barsanti 2010]
- 3-(dimethylamino)-N-(((2R,4aS,5R,10bS)-9-isopropyl-5-phenyl-3,4,4a,5,6,10b-hexahydro-2H-pyrano[3,2-c]quinolin-2-yl)methyl)propane-1-sulfonamide; Homo sapiens [Schiemann 2010]
- 3-amino-1-(1-(2-aminopyridin-4-yl)-6-chloro-3,4-dihydro-1H-pyrido[3,4-b]indol-2(9H)-yl)propan-1-one; Homo sapiens [Barsanti 2010]
- 3-amino-1-(1-(3-fluorophenyl)-6-methyl-3,4-dihydro-1H-pyrido[3,4-b]indol-2(9H)-yl)propan-1-one; Homo sapiens [Barsanti 2010]
- 3-amino-1-(1-(3-hydroxyphenyl)-3,4-dihydro-1H-pyrido[3,4-b]indol-2(9H)-yl)propan-1-one; Homo sapiens [Barsanti 2010]
- 3-amino-1-(1-(3-hydroxyphenyl)-6-(trifluoromethoxy)-3,4-dihydro-1H-pyrido[3,4-b]indol-2(9H)-yl)propan-1-one; Homo sapiens [Barsanti 2010]
- 3-amino-1-(1-(3-hydroxyphenyl)-6-isopropyl-3,4-dihydro-1H-pyrido[3,4-b]indol-2(9H)-yl)propan-1-one; Homo sapiens [Barsanti 2010]
- 3-amino-1-(1-(3-hydroxyphenyl)-6-methyl-3,4-dihydro-1H-pyrido[3,4-b]indol-2(9H)-yl)propan-1-one; Homo sapiens [Barsanti 2010]
- 3-amino-1-(1-(3-hydroxyphenyl)-6-phenyl-3,4-dihydro-1H-pyrido[3,4-b]indol-2(9H)-yl)propan-1-one; Homo sapiens [Barsanti 2010]
- 3-amino-1-(1-(3-methoxyphenyl)-6-methyl-3,4-dihydro-1H-pyrido[3,4-b]indol-2(9H)-yl)propan-1-one; Homo sapiens [Barsanti 2010]
- 3-amino-1-(6-bromo-1-(3-hydroxyphenyl)-3,4-dihydro-1H-pyrido[3,4-b]indol-2(9H)-yl)propan-1-one; Homo sapiens [Barsanti 2010]
- 3-amino-1-(6-chloro-1-(3-hydroxyphenyl)-3,4-dihydro-1H-pyrido[3,4-b]indol-2(9H)-yl)propan-1-one; Homo sapiens [Barsanti 2010]
- 3-amino-1-(6-chloro-1-cyclohexyl-3,4-dihydro-1H-pyrido[3,4-b]indol-2(9H)-yl)propan-1-one; Homo sapiens [Barsanti 2010]
- 3-amino-1-(6-ethyl-1-(3-hydroxyphenyl)-3,4-dihydro-1H-pyrido[3,4-b]indol-2(9H)-yl)propan-1-one; Homo sapiens [Barsanti 2010]
- 3-amino-1-(6-fluoro-1-(3-hydroxyphenyl)-3,4-dihydro-1H-pyrido[3,4-b]indol-2(9H)-yl)propan-1-one; Homo sapiens [Barsanti 2010]
- 3-amino-1-(6-hydroxy-1-(3-hydroxyphenyl)-3,4-dihydro-1H-pyrido[3,4-b]indol-2(9H)-yl)propan-1-one; Homo sapiens [Barsanti 2010]
- 3-amino-1-(6-methyl-1-phenyl-3,4-dihydro-1H-pyrido[3,4-b]indol-2(9H)-yl)propan-1-one; Homo sapiens [Barsanti 2010]
- 3-amino-N-methyl-N-(((2R,4aS,5R,10bS)-5-phenyl-9-(trifluoromethyl)-3,4,4a,5,6,10b-hexahydro-2H-pyrano[3,2-c]quinolin-2-yl)methyl)propane-1-sulfonothioamide; Homo sapiens [Schiemann 2010]
- 4'-(trifluoromethyl)biphenyl-4-yl sulfamate; Homo sapiens [Parrish 2007]
- 4-((((2R)-2-ammonio-2-carboxyethyl)sulfanyl)(diphenyl)-methyl)pyridinium tetrafluoroborate; Homo sapiens [Abualhasan 2012]
- 4-((2R,4aS,5R,10bS)-2-((methylamino)methyl)-9-(trifluoromethyl)-3,4,4a,5,6,10b-hexahydro-2H-pyrano[3,2-c]quinolin-5-yl)phenol; Homo sapiens [Schiemann 2010]
- 4-((4aS,5R,10bS)-9-(tert-butyl)-3,4,4a,5,6,10b-hexahydro-2H-pyrano[3,2-c]quinolin-5-yl)-2-fluorophenol; Homo sapiens [Schiemann 2010]
- 4-((4aS,5R,10bS)-9-(tert-butyl)-3,4,4a,5,6,10b-hexahydro-2H-pyrano[3,2-c]quinolin-5-yl)benzene-1,2-diol; Homo sapiens [Schiemann 2010]
- 4-((4aS,5R,10bS)-9-(tert-butyl)-3,4,4a,5,6,10b-hexahydro-2H-pyrano[3,2-c]quinolin-5-yl)phenol; Homo sapiens [Schiemann 2010]
- 4-((4aS,5S,10bS)-9-(tert-butyl)-3,4,4a,5,6,10b-hexahydro-2H-pyrano[3,2-c]quinolin-5-yl)butan-1-ol; Homo sapiens [Schiemann 2010]
- 4-(2-[1-(2,4,6-trifluorophenyl)cyclopropyl]-1,3-thiazol-4-yl)pyridine; Homo sapiens [Rickert 2008]
- 4-(2-[1-(2,4-difluorophenyl)cyclopropyl]-1,3-thiazol-4-yl)pyridine; Homo sapiens [Rickert 2008]
- 4-(2-[1-(2,6-difluorophenyl)cyclopropyl]-1,3-thiazol-4-yl)pyridine; Homo sapiens [Rickert 2008]
- 4-(2-[1-(2-fluorophenyl)cyclopropyl]-1,3-thiazol-4-yl)pyridine; Homo sapiens [Rickert 2008]
- 4-(2-[1-(4-chlorophenyl)cyclopropyl]-1,3-thiazol-4-yl)pyridine; Homo sapiens [Rickert 2008]
- 4-(2-[1-(4-fluorophenyl)cyclopropyl]-1,3-thiazol-4-yl)pyridine (treatmebnt of cells results in inhibition of proliferation and induction of caspase 3 activity with EC50 values of 0.0017 and 0.0011 mM, respectively. Compound induces monoastral spindles in A2780 cells when incubated at concentrations above that required to induce a full mitotic arrest); Homo sapiens [Rickert 2008]
- 4-(benzenesulfonyl)-1-chloro-2-nitrobenzene; Homo sapiens [Braun 2015]
- 4-[2-(1-phenylcyclopropyl)-1,3-thiazol-4-yl]pyridine 1-oxide; Homo sapiens [Rickert 2008]
- 4-[[3-(methoxycarbonyl)-2-methyl-5a,9a-dihydronaphtho[1,2-b]furan-5-yl]sulfamoyl]benzoic acid; Homo sapiens [Nagarajan 2012]
- 4-amino-1-(1-(3-hydroxyphenyl)-6-methyl-3,4-dihydro-1H-pyrido[3,4-b]indol-2(9H)-yl)butan-1-one; Homo sapiens [Barsanti 2010]
- 4-chloro-1-(4-methoxybenzene-1-sulfinyl)-2-nitrobenzene; Homo sapiens [Braun 2015]
- 4-chloro-1-[(4-chlorophenyl)methanesulfonyl]-2-nitrobenzene; Homo sapiens [Braun 2015]
- 4-chloro-1-[(4-methoxyphenyl)methanesulfonyl]-2-nitrobenzene; Homo sapiens [Braun 2015]
- 4-chloro-1-[(4-methylphenyl)methanesulfonyl]-2-nitrobenzene; Homo sapiens [Braun 2015]
- 4-chloro-2-nitro-1-phenoxybenzene; Homo sapiens [Braun 2015]
- 5-(2-(3-aminopropanoyl)-6-methyl-2,3,4,9-tetrahydro-1H-pyrido[3,4-b]indol-1-yl)benzo[d]oxazol-2(3H)-one; Homo sapiens [Barsanti 2010]
- 5-(2-fluorophenyl)-2,9-dimethyl-5,6-dihydropyrazolo[1,5-c]quinazoline; Homo sapiens [Nagarajan 2012]
- 5-[2-(1-phenylcyclopropyl)-1,3-thiazol-4-yl]pyridine-2-carbonitrile; Homo sapiens [Rickert 2008]
- 6-(4-chloro-2-nitrobenzene-1-sulfonyl)-1,4-dihydronaphthalene; Homo sapiens [Braun 2015]
- 6-[4-(trifluoromethyl)phenyl]-3,4-dihydroquinolin-2(1H)-one; Homo sapiens [Luo 2007]
- actin (inhibition in the presence of microtubles); Oryza sativa Japonica Group [Umezu 2011]
- adenosine 5'-[beta,gamma-imido]triphosphate (nonhydrolyzable analogue of ATP, blocks enzyme by rapid replacement of ATP); Doryteuthis pealeii [Schnapp 1990]
- adenylylimidodiphosphate (AMP-PNP); Doryteuthis pealeii [Vale 1985]
- ADP; Homo sapiens [Zhao 2010]
- AMP-PNP (binding structure); Homo sapiens [Muretta 2013]
- BTB-1 (BTB-1 inhibits both of the microtubule-based Kif18A activities. Allosteric BTB-1-binding site near loop5, where it blocks the ATP-dependent conformational changes); Homo sapiens [Locke 2017]
- Calmodulin (activated calmodulin inhibits KCBP interaction with microtubules thereby abolishing its motor- and microtubules-dependent ATPase activity); Arabidopsis thaliana [Reddy 2002]
- docetaxel; Homo sapiens [Luo 2007]
- ethyl 3-acetyl-4-[3-(acetyloxy)phenyl]-6-methyl-2-thioxo-1,2,3,4-tetrahydropyrimidine-5-carboxylate (no inhibition in vitro, inhibitory in cell-based assay); Homo sapiens [Klein 2007]
- ethyl 4-(3-hydroxyphenyl)-6-methyl-2-thioxo-1,2,3,4-tetrahydropyrimidine-5-carboxylate (i.e. monastrol); Homo sapiens [Klein 2007]
- ethyl 4-[3-(acetyloxy)phenyl]-6-methyl-2-thioxo-1,2,3,4-tetrahydropyrimidine-5-carboxylate (no inhibition in vitro, inhibitory in cell-based assay); Homo sapiens [Klein 2007]
- furan-2-yl[4-(3-hydroxyphenyl)-6-methyl-2-thioxo-1,2,3,4-tetrahydropyrimidin-5-yl]methanone; Homo sapiens [Klein 2007]
- ispinesib (SB-715992, a potent and selective inhibitor of kinesin spindle protein); Homo sapiens [Luo 2008]
- kinesin spindle protein activator-1 (inhibits kinesin spindle protein ATP turnover in the presence of microtubules); Homo sapiens [Luo 2008]
- monastrol (0.2 mM, 25% inhibition. Compared to vertebrate Eg5, Eh Klp5 is less sensitive to monastrol); Entamoeba histolytica [Dastidar 2006]
- monastrol (model for dimeric Eg5 in which monastrol stabilizes a conformation with the neck linker of each motor domain locked onto its catalytic core, resulting in dissociation of the MT. Eg5 complex or an inhibition of MT binding); Homo sapiens [Krzysiak 2006]
- monastrol (suppresses the directional processive motility of microtubule-bound Eg5); Xenopus laevis [Kwok 2006]
- N-(((2R,4aS,5R,10bS)-9-bromo-7-fluoro-5-phenyl-3,4,4a,5,6,10b-hexahydro-2H-pyrano[3,2-c]quinolin-2-yl)methyl)-4-(dimethylamino)butanamide; Homo sapiens [Schiemann 2010]
- N-(((2R,4aS,5R,10bS)-9-chloro-7-fluoro-5-phenyl-3,4,4a,5,6,10b-hexahydro-2H-pyrano[3,2-c]quinolin-2-yl)methyl)-2-(dimethylamino)ethanesulfonamide; Homo sapiens [Schiemann 2010]
- N-(2-((((2R,4aS,5R,10bS)-9-bromo-7-fluoro-5-phenyl-3,4,4a,5,6,10b-hexahydro-2H-pyrano[3,2-c]quinolin-2-yl)methyl)amino)ethyl)acetamide; Homo sapiens [Schiemann 2010]
- N-(2-aminoethyl)-4-methyl-N-(((2R,4aS,5R,10bS)-5-phenyl-9-(trifluoromethyl)-3,4,4a,5,6,10b-hexahydro-2H-pyrano[3,2-c]quinolin-2-yl)methyl)benzamide; Homo sapiens [Schiemann 2010]
- N-(3-(2-(3-aminopropanoyl)-6-methyl-2,3,4,9-tetrahydro-1H-pyrido[3,4-b]indol-1-yl)phenyl)methanesulfonamide; Homo sapiens [Barsanti 2010]
- N-(3-(6-chloro-1-(3-hydroxyphenyl)-3,4-dihydro-1H-pyrido[3,4-b]indol-2(9H)-yl)-3-oxopropyl)methanesulfonamide; Homo sapiens [Barsanti 2010]
- N-(3-aminopropyl)-N-[(1R)-1-(3-benzyl-7-chloro-4-oxo-3,4-dihydroquinazolin-2-yl)-2-methylpropyl]-3-fluoro-4-methylbenzamide; Homo sapiens [Parrish 2007]
- N-(4-((4aS,5R,10bS)-9-(tert-butyl)-3,4,4a,5,6,10b-hexahydro-2H-pyrano[3,2-c]quinolin-5-yl)phenyl)acetamide; Homo sapiens [Schiemann 2010]
- N-(4-fluorophenyl)-2-[1-(4-fluorophenyl)-3-[2-(3-methylthiophen-2-yl)ethyl]-5-oxo-2-thioxoimidazolidin-4-yl]acetamide; Homo sapiens [Nagarajan 2012]
- N-(4-methoxyphenyl)-2-[3-[2-(3-methylthiophen-2-yl)ethyl]-5-oxo-1-phenyl-2-thioxoimidazolidin-4-yl]acetamide; Homo sapiens [Nagarajan 2012]
- N-[3-amino-4'-(trifluoromethyl)biphenyl-4-yl]sulfuric diamide; Homo sapiens [Parrish 2007]
- N-[3-chloro-4'-(trifluoromethyl)biphenyl-4-yl]sulfuric diamide; Homo sapiens [Parrish 2007]
- N-[3-fluoro-4'-(trifluoromethyl)biphenyl-4-yl]sulfuric diamide; Homo sapiens [Parrish 2007]

References:
[Vale 1985] Vale, R.D.; Reese, T.S.; Sheetz, M.P. Identification of a novel force-generating protein, kinesin, involved in microtubule-based motility (1985), Cell, 42, 39-50.
[Schnapp 1990] Schnapp, B.J.; Crise, B.; Sheetz, M.P.; Reese, T.S.; Khan, S. Delayed start-up of kinesin-driven microtubule gliding following inhibition by adenosine 5'-[beta,gamma-imido]triphosphate (1990), Proc. Natl. Acad. Sci. USA, 87, 10053-10057.
[Reddy 2002] Reddy, V.S.; Reddy, A.S. The calmodulin-binding domain from a plant kinesin functions as a modular domain in conferring Ca2+-calmodulin regulation to animal plus- and minus-end kinesins (2002), J. Biol. Chem., 277, 48058-48065.
[Cochran 2004] Cochran, J.C.; Sontag, C.A.; Maliga, Z.; Kapoor, T.M.; Correia, J.J.; Gilbert, S.P. Mechanistic analysis of the mitotic kinesin Eg5 (2004), J. Biol. Chem., 279, 38861-38870.
[Dastidar 2006] Dastidar, P.G.; Majumder, S.; Lohia, A. Eh Klp5 is a divergent member of the kinesin 5 family that regulates genome content and microtubular assembly in Entamoeba histolytica (2006), Cell. Microbiol., 9, 316-328.
[Krzysiak 2006] Krzysiak, T.C.; Wendt, T.; Sproul, L.R.; Tittmann, P.; Gross, H.; Gilbert, S.P.; Hoenger, A. A structural model for monastrol inhibition of dimeric kinesin Eg5 (2006), EMBO J., 25, 2263-2273.
[Gupta 2006] Gupta, M.L.; Carvalho, P.; Roof, D.M.; Pellman, D. Plus end-specific depolymerase activity of Kip3, a kinesin-8 protein, explains its role in positioning the yeast mitotic spindle (2006), Nat. Cell Biol., 8, 913-923.
[Kwok 2006] Kwok, B.H.; Kapitein, L.C.; Kim, J.H.; Peterman, E.J.; Schmidt, C.F.; Kapoor, T.M. Allosteric inhibition of kinesin-5 modulates its processive directional motility (2006), Nat. Chem. Biol., 2, 480-485.
[Okumura 2006] Okumura, H.; Nakazawa, J.; Tsuganezawa, K.; Usui, T.; Osada, H.; Matsumoto, T.; Tanaka, A.; Yokoyama, S. Phenothiazine and carbazole-related compounds inhibit mitotic kinesin Eg5 and trigger apoptosis in transformed culture cells (2006), Toxicol. Lett., 166, 44-52.
[Rickert 2008] Rickert, K.W.; Schaber, M.; Torrent, M.; Neilson, L.A.; Tasber, E.S.; Garbaccio, R.; Coleman, P.J.; Harvey, D.; Zhang, Y.; Yang, Y.; Marshall, G.; Lee, L.; Walsh, E.S.; Hamilton, K.; Buser, C.A. Discovery and biochemical characterization of selective ATP competitive inhibitors of the human mitotic kinesin KSP (2008), Arch. Biochem. Biophys., 469, 220-231.
[Yonekura 2006] Yonekura, H.; Nomura, A.; Ozawa, H.; Tatsu, Y.; Yumoto, N.; Uyeda, T.Q. Mechanism of tail-mediated inhibition of kinesin activities studied using synthetic peptides (2006), Biochem. Biophys. Res. Commun., 343, 420-427.
[Klein 2007] Klein, E.; DeBonis, S.; Thiede, B.; Skoufias, D.A.; Kozielski, F.; Lebeau, L. New chemical tools for investigating human mitotic kinesin Eg5 (2007), Bioorg. Med. Chem., 15, 6474-6488.
[Roehlk 2008] Roehlk, C.; Rohlfs, M.; Leier, S.; Schliwa, M.; Liu, X.; Parsch, J.; Woehlke, G. Properties of the Kinesin-1 motor DdKif3 from Dictyostelium discoideum (2008), Eur. J. Cell Biol., 87, 237-249.
[Luo 2008] Luo, L.; Carson, J.D.; Molnar, K.S.; Tuske, S.J.; Coales, S.J.; Hamuro, Y.; Sung, C.M.; Sudakin, V.; Auger, K.R.; Dhanak, D.; Jackson, J.R.; Huang, P.S.; Tummino, P.J.; Copeland, R.A. Conformation-dependent ligand regulation of ATP hydrolysis by human KSP - activation of basal hydrolysis and inhibition of microtubule-stimulated hydrolysis by a single, small molecule modulator (2008), J. Am. Chem. Soc., 130, 7584-7591.
[Yamada 2007] Yamada, M.D.; Nakajima, Y.; Maeda, H.; Maruta, S. Photocontrol of kinesin ATPase activity using an azobenzene derivative (2007), J. Biochem., 142, 691-698.
[Parrish 2007] Parrish, C.A.; Adams, N.D.; Auger, K.R.; Burgess, J.L.; Carson, J.D.; Chaudhari, A.M.; Copeland, R.A.; Diamond, M.A.; Donatelli, C.A.; Duffy, K.J.; Faucette, L.F.; Finer, J.T.; Huffman, W.F.; Hugger, E.D.; Jackson, J.R.; Knight, S.D.; Luo, L.; Moore, M.L.; Newlander, K.A.; Ridgers, L.H.; Sakowicz, R.; Shaw, A.N.; Sung, C.-H.M. Novel ATP-competitive kinesin spindle protein inhibitors (2007), J. Med. Chem., 50, 4939-4952.
[Luo 2007] Luo, L.; Parrish, C.A.; Nevins, N.; McNulty, D.E.; Chaudhari, A.M.; Carson, J.D.; Sudakin, V.; Shaw, A.N.; Lehr, R.; Zhao, H.; Sweitzer, S.; Lad, L.; Wood, K.W.; Sakowicz, R.; Annan, R.S.; Huang, P.S.; Jackson, J.R.; Dhanak, D.; Copeland, R.A.; Auger, K.R. ATP-competitive inhibitors of the mitotic kinesin KSP that function via an allosteric mechanism (2007), Nat. Chem. Biol., 3, 722-726.
[Alonso 2007] Alonso, M.C.; Drummond, D.R.; Kain, S.; Hoeng, J.; Amos, L.; Cross, R.A. An ATP gate controls tubulin binding by the tethered head of kinesin-1 (2007), Science, 316, 120-123.
[Martinez 2008] Martinez, N.W.; Xue, X.; Berro, R.G.; Kreitzer, G.; Resh, M.D. Kinesin KIF4 regulates intracellular trafficking and stability of the human immunodeficiency virus type 1 Gag polyprotein (2008), J. Virol., 82, 9937-9950.
[Grissom 2009] Grissom, P.M.; Fiedler, T.; Grishchuk, E.L.; Nicastro, D.; West, R.R.; McIntosh, J.R. Kinesin-8 from fission yeast: a heterodimeric, plus-end-directed motor that can couple microtubule depolymerization to cargo movement (2009), Mol. Biol. Cell, 20, 963-972.
[Dietrich 2008] Dietrich, K.A.; Sindelar, C.V.; Brewer, P.D.; Downing, K.H.; Cremo, C.R.; Rice, S.E. The kinesin-1 motor protein is regulated by a direct interaction of its head and tail (2008), Proc. Natl. Acad. Sci. USA, 105, 8938-8943.
[Schiemann 2010] Schiemann, K.; Finsinger, D.; Zenke, F.; Amendt, C.; Knoechel, T.; Bruge, D.; Buchstaller, H.P.; Emde, U.; Staehle, W.; Anzali, S. The discovery and optimization of hexahydro-2H-pyrano[3,2-c]quinolines (HHPQs) as potent and selective inhibitors of the mitotic kinesin-5 (2010), Bioorg. Med. Chem. Lett., 20, 1491-1495.
[Barsanti 2010] Barsanti, P.A.; Wang, W.; Ni, Z.J.; Duhl, D.; Brammeier, N.; Martin, E.; Bussiere, D.; Walter, A.O. The discovery of tetrahydro-beta-carbolines as inhibitors of the kinesin Eg5 (2010), Bioorg. Med. Chem. Lett., 20, 157-160.
[Abualhasan 2012] Abualhasan, M.; Good, J.; Wittayanarakul, K.; Anthony, N.; Berretta, G.; Rath, O.; Kozielski, F.; Sutcliffe, O.; MacKay, S. Doing the methylene shuffle - Further insights into the inhibition of mitotic kinesin Eg5 with S-trityl L-cysteine (2012), Eur. J. Med. Chem., 54, 483-498.
[Umezu 2011] Umezu, N.; Umeki, N.; Mitsui, T.; Kondo, K.; Maruta, S. Characterization of a novel rice kinesin O12 with a calponin homology domain (2011), J. Biochem., 149, 91-101.
[Zhao 2010] Zhao, Y.C.; Kull, F.J.; Cochran, J.C. Modulation of the kinesin ATPase cycle by neck linker docking and microtubule binding (2010), J. Biol. Chem., 285, 25213-25220.
[Nagarajan 2012] Nagarajan, S.; Skoufias, D.A.; Kozielski, F.; Pae, A.N. Receptor-ligand interaction-based virtual screening for novel Eg5/kinesin spindle protein inhibitors (2012), J. Med. Chem., 55, 2561-2573.
[Yokoyama 2015] Yokoyama, H.; Sawada, J.; Katoh, S.; Matsuno, K.; Ogo, N.; Ishikawa, Y.; Hashimoto, H.; Fujii, S.; Asai, A. Structural basis of new allosteric inhibition in kinesin spindle protein Eg5 (2015), ACS Chem. Biol., 10, 1128-1136.
[Braun 2015] Braun, J.; Moeckel, M.M.; Strittmatter, T.; Marx, A.; Groth, U.; Mayer, T.U. Synthesis and biological evaluation of optimized inhibitors of the mitotic kinesin Kif18A (2015), ACS Chem. Biol., 10, 554-560.
[Chakraborty 2015] Chakraborty, S.; Zheng, W. Decrypting the structural, dynamic, and energetic basis of a monomeric kinesin interacting with a tubulin dimer in three ATPase states by all-atom molecular dynamics simulation (2015), Biochemistry, 54, 859-869.
[Shang 2014] Shang, Z.; Zhou, K.; Xu, C.; Csencsits, R.; Cochran, J.C.; Sindelar, C.V. High-resolution structures of kinesin on microtubules provide a basis for nucleotide-gated force-generation (2014), eLife, 3, e04686.
[DeBerg 2013] DeBerg, H.A.; Blehm, B.H.; Sheung, J.; Thompson, A.R.; Bookwalter, C.S.; Torabi, S.F.; Schroer, T.A.; Berger, C.L.; Lu, Y.; Trybus, K.M.; Selvin, P.R. Motor domain phosphorylation modulates kinesin-1 transport (2013), J. Biol. Chem., 288, 32612-32621.
[Muretta 2013] Muretta, J.M.; Behnke-Parks, W.M.; Major, J.; Petersen, K.J.; Goulet, A.; Moores, C.A.; Thomas, D.D.; Rosenfeld, S.S. Loop L5 assumes three distinct orientations during the ATPase cycle of the mitotic kinesin Eg5: a transient and time-resolved fluorescence study (2013), J. Biol. Chem., 288, 34839-34849.
[Wang 2015] Wang, W.; Shen, T.; Guerois, R.; Zhang, F.; Kuerban, H.; Lv, Y.; Gigant, B.; Knossow, M.; Wang, C. New insights into the coupling between microtubule depolymerization and ATP hydrolysis by kinesin-13 protein Kif2C (2015), J. Biol. Chem., 290, 18721-18731.
[Hu 2012b] Hu, H.; Hu, L.; Yu, Z.; Chasse, A.E.; Chu, F.; Li, Z. An orphan kinesin in trypanosomes cooperates with a kinetoplastid-specific kinesin to maintain cell morphology by regulating subpellicular microtubules (2012), J. Cell Sci., 125, 4126-4136.
[Chang 2013] Chang, Q.; Nitta, R.; Inoue, S.; Hirokawa, N. Structural basis for the ATP-induced isomerization of kinesin (2013), J. Mol. Biol., 425, 1869-1880.
[Locke 2017] Locke, J.; Joseph, A.P.; Pena, A.; Moeckel, M.M.; Mayer, T.U.; Topf, M.; Moores, C.A. Structural basis of human kinesin-8 function and inhibition (2017), Proc. Natl. Acad. Sci. USA, 114, E9539-E9548 .
[Fang 2018] Fang, J.; Yuan, S.; Li, C.; Jiang, D.; Zhao, L.; Peng, L.; Zhao, J.; Zhang, W.; Li, X. Reduction of ATPase activity in the rice kinesin protein Stemless Dwarf1 inhibits cell division and organ development (2018), Plant J., 96, 620-634.